Reaction: NADH + H(+) + biotinate sulfoxide = biotin + NAD(+) + H2O
Mass and charge balanced.

The same reaction in each source database:
- BiGG: Biotin + H2O H2O + Nicotinamide adenine dinucleotide = D-biotin d-sulfoxide + H+ + Nicotinamide adenine dinucleotide - reduced
- Rhea: biotinate sulfoxide + NADH + H(+) = biotin + NAD(+) + H2O
- ModelSEED: NADH + H+ + d-biotin d-sulfoxide = H2O + NAD + BIOT
- VMH: h + Nicotinamide adenine dinucleotide - reduced + d-biotin d-sulfoxide => Water + Nicotinamide adenine dinucleotide + Biotin

Names: Biotin sulfoxide reductase; BSORx

Source identifiers: BiGG BSORx, Rhea 30531, ModelSEED rxn08178, VMH BSORx
MetaNetX MNXR96325
